Type: protein
Organism: Homo sapiens

Curated causal relations that act on it:
has-mir-126-3p (microRNA) represses the expression of [this protein] by post transcriptional regulation.
  Evidence (PMID 26968021; Homo sapiens): The results suggest that miR-126a-3p could directly bind and inhibit the expression of VCAM-1.

Regulated entity: VCAM1
Identifier: E9PDD2